Organism: Homo sapiens
Assembly: Heterohexamer

Components:
- RBX1 (E3 ubiquitin-protein ligase RBX1, UniProt P62877), 2 copies
- CUL3 (Cullin-3, UniProt Q13618), 2 copies
- KLHL11 (Kelch-like protein 11, UniProt Q9NVR0), 2 copies

EC: 2.3.2.32
Reactome: R-HSA-976101
PDB structures: 4APF, 4ap2
Evidence: biological system reconstruction evidence based on inference from background scientific knowledge used in manual assertion (ECO:0005547)
References: PMID 24959344, PMID 35580799, PMID 29249570, PMID 23349464

Complex: CRL3 E3 ubiquitin ligase complex, KLHL11 variant
Complex Portal accession: CPX-8088
Also called: CRL3-KLHL11 complex; BCR E3 ubiquitin ligase complex, KLHL11 variant

E3 ubiquitin ligase which catalyzes the transfer of ubiquitin from an E2 enzyme to a substrate bound to a substrate receptor by promoting the formation of an isopeptide bond between the Ub carboxy-terminus and specific lysine side chains on the substrate.

Properties: The cullin protein (CUL3) acts as an assembly factor that provides a scaffold for assembly of a RING box-domain protein (RBX1) and a BTB (Bric-a-brac, Tramtrack, and Broad) domain-containing proteins as substrate receptor. The BTB adaptor domain dimerizes and recruits two CUL3 subunits into the CRL3 complex via an 8 amino acid N-terminal extension sequence of CUL3 which enables binding to the 3-box, a two-helix extension of the BTB domain, in a hydrophobic groove centrally located between the BTB and BACK domains of the adaptor. The BTB-containing proteins typically host a second protein-protein interaction domain, so that a single subunit functions as both adaptor and substrate-recognition module.

Gene Ontology: Cul3-RING ubiquitin ligase complex (GO:0031463); ubiquitin protein ligase activity (GO:0061630); proteasome-mediated ubiquitin-dependent protein catabolic process (GO:0043161); ubiquitin binding (GO:0043130)